superpathway of seleno-compound metabolism

17 reactions in ModelSEED biochemistry, ordered through shared intermediates.

1. acetyl-CoA:L-serine O-acetyltransferase (rxn00423): Acetyl-CoA + L-Serine <=> CoA + O-Acetyl-L-serine. EC 2.3.1.30; dG'0 -1.6 +/- 0.0 kcal/mol (openTECR)
2. ATP:selenate adenylyltransferase (rxn03373): ATP + H+ + Selenate <=> PPi + Adenylylselenate. EC 2.7.7.4
3. RXN-12721.c (rxn23130): 2 GSH + Adenylylselenate => AMP + 2 H+ + Oxidized glutathione + Selenite. EC 1.8.4.9
4. R09367 (rxn16208): 4 GSH + 2 H+ + Selenite => 3 H2O + Oxidized glutathione + Selenodiglutathione
5. RXN-12865.c (rxn23213): NADPH + H+ + Selenodiglutathione <=> NADP + GSH + Glutathioselenol
6. RXN-12867.c (rxn23215): NADPH + Glutathioselenol <=> NADP + GSH + Selenide
7. Selenocystathionine L-homocysteine-lyase (deaminating) (rxn03379): H2O + Selenocystathionine <=> NH3 + Pyruvate + Selenohomocysteine. EC 4.4.1.8
8. RXN-12730.c (rxn23136): 5-Methyltetrahydropteroyltri-L-glutamate + Selenohomocysteine => Selenomethionine + tetrahydropteroyl tri-L-glutamate. EC 2.1.1.14
9. S-Adenosyl-L-methionine:L-methionine S-methyltransferase (rxn03265): S-Adenosyl-L-methionine + Selenomethionine <=> S-Adenosyl-homocysteine + Se-Methylselenomethionine. EC 2.1.1.12
10. RXN-12731.c (rxn23137): H+ + Se-Methylselenomethionine => CO2 + DMSeP-amine
11. RXN-12732.c (rxn23138): H2O + O2 + DMSeP-amine <=> NH3 + H2O2 + 3-dimethylselenopropionaldehyde
12. RXN-12733.c (rxn23139): 3-dimethylselenopropionaldehyde => DMSeP. EC 1.2.-.-
13. RXN-12762.c (rxn23161): DMSeP <=> H+ + Acrylate + Dimethyl selenide. EC 4.-.-.-
14. RXN-11064.c (rxn21364): Dimethyl selenide => Se-Methylselenomethionine
15. RXN-11063.c (rxn21363): dimethyl diselenide => Se-Methylselenocysteine
16. Painter reaction (rxn43099): 3 H2O + Selenodiglutathione => 4 GSH + 2 H+ + Selenite
17. unnamed reaction (rxn44340): H2O + Acceptor + 3-dimethylselenopropionaldehyde <=> H+ + DMSeP + Donor-H2. EC 1.2.-.-

Classes: Other Amino Acid Biosynthesis; Detoxification; Inorganic Nutrient Metabolism; Amino Acid Biosynthesis; Degradation/Utilization/Assimilation

Contains: selenate reduction; seleno-amino acid biosynthesis (plants); seleno-amino acid detoxification and volatilization I; seleno-amino acid detoxification and volatilization II; seleno-amino acid detoxification and volatilization III